4 reactions in ModelSEED biochemistry, ordered through shared intermediates.

1. NADH + 2 Fe+3 => NAD + H+ + 2 Fe+2
  Fe2+:NAD+ oxidoreductase, rxn00068; EC 1.16.1.7
2. 2 Fe+2 [outside] <=> 2 Fe+2 [inside]
  RXN-9458.ce, rxn25583
3. NAD + H+ + 2 Fe2-siderophores <=> NADH + 2 Cytochromes-CL-Red
  unnamed reaction, rxn42630; EC 1.16.1.7
4. Fe2-siderophores <=> Fe+2 + Siderophore
  unnamed reaction, rxn46075

The MetaCyc pathway above is iron reduction and absorption.
Classes: Iron Metabolism; Inorganic Nutrient Metabolism; Degradation/Utilization/Assimilation